Transcription factor: HDAC2 (histone deacetylase 2)
Species: Homo sapiens
Database: TRRUST v2
Content: regulatory links found by sentence-based text mining and checked by hand

Activated targets (1):
- ALOX5 (arachidonate 5-lipoxygenase): PMID 21883892

Repressed targets (16):
- APAF1 (apoptotic peptidase activating factor 1): PMID 18834886
- BMP7 (bone morphogenetic protein 7): PMID 17452977
- CCNE1 (cyclin E1): PMID 22214847
- CD1D (CD1d molecule): PMID 22419072
- CDH1 (cadherin 1): PMID 19706751, 20714342, 21685935
- COL1A2 (collagen type I alpha 2 chain): PMID 16464847
- CXCL8 (C-X-C motif chemokine ligand 8): PMID 19411311, 11564889
- DNMT1 (DNA methyltransferase 1): PMID 22328086
- KLF4 (KLF transcription factor 4): PMID 19486889
- MUC5AC (mucin 5AC, oligomeric mucus/gel-forming): PMID 22798432
- PHB1 (prohibitin 1): PMID 21152868
- SNAI2 (snail family transcriptional repressor 2): PMID 23836662
- SP1 (Sp1 transcription factor): PMID 21636851
- TGFBR2 (transforming growth factor beta receptor 2): PMID 19088080
- TNFSF10 (TNF superfamily member 10): PMID 23630076
- TWIST1 (twist family bHLH transcription factor 1): PMID 23836662

Targets, direction not stated (10):
- CCL2 (C-C motif chemokine ligand 2): PMID 22679019
- CAD (carbamoyl-phosphate synthetase 2, aspartate transcarbamylase, and dihydroorotase): PMID 14559996
- DELEC1 (deleted in esophageal cancer 1): PMID 21317427
- MYCN (MYCN proto-oncogene, bHLH transcription factor): PMID 15382088
- CDKN1A (cyclin dependent kinase inhibitor 1A): PMID 20190809
- IGF1 (insulin like growth factor 1): PMID 18193094
- TP63 (tumor protein p63): PMID 21317427
- GRM2 (glutamate metabotropic receptor 2): PMID 22864611
- VEGFA (vascular endothelial growth factor A): PMID 23926105
- MYC (MYC proto-oncogene, bHLH transcription factor): PMID 20493879
